hypotaurocyamine kinase
Rhea reaction RHEA:24008

Enzyme classification: EC 2.7.3.6, hypotaurocyamine kinase
Equation: hypotaurocyamine + ATP = N(omega)-phosphohypotaurocyamine + ADP + H(+)
Left side:
- hypotaurocyamine [hypotaurocyamine zwitterion]: CHEBI:57679; formula C3H9N3O2S, charge 0; SMILES NC(=[NH2+])NCCS(=O)[O-]
- ATP [ATP(4−)]: CHEBI:30616; formula C10H12N5O13P3, charge -4; SMILES Nc1ncnc2c1ncn2[C@@H]1O[C@H](COP(=O)([O-])OP(=O)([O-])OP(=O)([O-])[O-])[C@@H](O)[C@H]1O
Right side:
- N(omega)-phosphohypotaurocyamine [Nω-phosphohypotaurocyamine(2−)]: CHEBI:58652; formula C3H8N3O5PS, charge -2; SMILES [NH2+]=C(NCCS(=O)[O-])NP(=O)([O-])[O-]
- ADP [ADP(3−)]: CHEBI:456216; formula C10H12N5O10P2, charge -3; SMILES Nc1ncnc2c1ncn2[C@@H]1O[C@H](COP(=O)([O-])OP(=O)([O-])[O-])[C@@H](O)[C@H]1O
- H(+) [hydron]: CHEBI:15378; formula H, charge 1; SMILES [H+]
Reaction SMILES (left to right): NC(=[NH2+])NCCS(=O)[O-].NC1=NC=NC2=C1N=CN2[C@@H]1O[C@H](COP(=O)([O-])OP(=O)([O-])OP(=O)([O-])[O-])[C@@H](O)[C@H]1O>>[NH2+]=C(NCCS(=O)[O-])NP(=O)([O-])[O-].NC1=NC=NC2=C1N=CN2[C@@H]1O[C@H](COP(=O)([O-])OP(=O)([O-])[O-])[C@@H](O)[C@H]1O.[H+]
Status: approved, chemically balanced.
Gene Ontology function: GO:0047715 hypotaurocyamine kinase activity
Cross-references: MetaCyc HYPOTAUROCYAMINE-KINASE-RXN; KEGG R03939

Literature: PMID:14068521
